Pathway: L-tryptophan degradation via kynurenine pathway
Organism: Saccharomyces cerevisiae (strain ATCC 204508 / S288c) (Baker's yeast)

Class: Amino-acid degradation

Sub-pathway: L-kynurenine from L-tryptophan
Step 2 of 2: Kynurenine formamidase, gene BNA7 (YDR428C), UniProt Q04066, EC 3.5.1.9
  N-formyl-L-kynurenine + H2O = L-kynurenine + formate + H(+) [RHEA:13009] PMID:18205391
  Evidence for the pathway: experimental (PMID:18205391)
